# Cytochrome c oxidase subunit 1 (COX1, Q0045, UniProt P00401); also called Cytochrome c oxidase polypeptide I

Organism: Saccharomyces cerevisiae S288C
EC: 7.1.1.9
Location: Mitochondrion inner membrane; Multi-pass membrane protein
General function: Involved in iron ion binding
Specific function: Cytochrome c oxidase is the component of the respiratory chain that catalyzes the reduction of oxygen to water. Subunits 1- 3 form the functional core of the enzyme complex. CO I is the catalytic subunit of the enzyme. Electrons originating in cytochrome c are transferred via the copper A center of subunit 2 and heme A of subunit 1 to the bimetallic center formed by heme A3 and copper B

## Pathways
Oxidative phosphorylation (PW002461); Oxidative phosphorylation (ec00190)

## Metabolites
hydron

## Gene Ontology
Component: cell part; membrane part; intrinsic to membrane; integral to membrane
Function: binding; ion binding; cation binding; metal ion binding; transition metal ion binding; iron ion binding; heme binding; electron carrier activity
Process: energy derivation by oxidation of organic compounds; cellular respiration; metabolic process; aerobic respiration; cellular metabolic process; generation of precursor metabolites and energy

## References
PMID 6254986, PMID 9872396, PMID 2664712, PMID 7851399